# R3HDM4
Organism: Homo sapiens
Identifier: Q96D70
Protein name: R3H domain-containing protein 4

Regulation collected from pathway and interaction resources:
- E2F4 (Transcription factor E2F4) regulates transcription of R3HDM4 [HTRIdb; PMID 17531812]

Intercellular roles and location: intracellular